Sult1c1 (MGI:MGI:102928)
GO-CAM causal activity model. Organism: Mus musculus.

Annotated activities:
- Sult1c1 has aryl sulfotransferase activity [direct assay: PMID 9566734]
- Sult1c1 acts causally upstream of or within sulfur compound metabolic process [direct assay: PMID 9566734]
Other statements:
- Sult1c1 (located in cytoplasm) [direct assay: PMID 9566734]